One subsystem of OptFlux repository model iIN800, a genome-scale metabolic model of Saccharomyces cerevisiae S288C: 9 reactions and 5 genes.

reaction | equation | compartment | EC | gene rule | PMID
Methylenetetrahydrofolate dehydrogenase [NAD+] | 5,10-methylenetetrahydrofolate_C20H23N7O6 + NAD(+)_C21H27N7O14P2 -> 5,10-methenyltetrahydrofolate_C20H21N7O6 + NADH_C21H29N7O14P2 | cytosol | 1.5.1.15 | MTD1 | -
Methenyltetrahydrofolate cyclohydrolase | 5,10-methenyltetrahydrofolate_C20H21N7O6 <-> 10-formyltetrahydrofolate_C20H23N7O7 | cytosol | 3.5.4.9 | ADE3 | -
Methylenetetrahydrofolate dehydrogenase | 5,10-methylenetetrahydrofolate_C20H23N7O6 + NADP(+)_C21H28N7O17P3 <-> 5,10-methenyltetrahydrofolate_C20H21N7O6 + NADPH_C21H30N7O17P3 | cytosol | 1.5.1.5 | ADE3 | -
Formyltetrahydrofolate synthetase | formate_CH2O2 + ATP_C10H16N5O13P3 + tetrahydrofolate_C19H23N7O6 -> ADP_C10H15N5O10P2 + phosphate_H3O4P + 10-formyltetrahydrofolate_C20H23N7O7 | mitochondria | 6.3.4.3 | MIS1 | -
Methenyltetrahydrofolate cyclohydrolase | 5,10-methenyltetrahydrofolate_C20H21N7O6 <-> 10-formyltetrahydrofolate_C20H23N7O7 | mitochondria | 3.5.4.9 | MIS1 | -
Formyltetrahydrofolate synthetase | formate_CH2O2 + ATP_C10H16N5O13P3 + tetrahydrofolate_C19H23N7O6 -> ADP_C10H15N5O10P2 + phosphate_H3O4P + 10-formyltetrahydrofolate_C20H23N7O7 | cytosol | 6.3.4.3 | ADE3 | -
Methylenetetrahydrofolate dehydrogenase | 5,10-methylenetetrahydrofolate_C20H23N7O6 + NADP(+)_C21H28N7O17P3 <-> 5,10-methenyltetrahydrofolate_C20H21N7O6 + NADPH_C21H30N7O17P3 | mitochondria | 1.5.1.5 | MIS1 | -
Methylenetetrahydrofolate reductase 1 | 5,10-methylenetetrahydrofolate_C20H23N7O6 + NADPH_C21H30N7O17P3 -> 5-methyltetrahydrofolate_C20H25N7O6 + NADP(+)_C21H28N7O17P3 | mitochondria | 1.5.1.20 | MET12 | -
Methylenetetrahydrofolate reductase 2 | 5,10-methylenetetrahydrofolate_C20H23N7O6 + NADPH_C21H30N7O17P3 -> 5-methyltetrahydrofolate_C20H25N7O6 + NADP(+)_C21H28N7O17P3 | mitochondria | 1.5.1.20 | MET13 | -

Subsystem: One carbon pool by folate